Signed pathway graph from Reactome. Organism: Homo sapiens.

Na+/Ca2+ exchanger proteins activates or gives rise to (+) Na+
Na+/K+/Ca2+ exchanger proteins activates or gives rise to (+) K+
SLC24A6 activates or gives rise to (+) Ca2+
ChEBI:49713 activates or gives rise to (+) ChEBI:49713; Ca2+
Ca2+ activates or gives rise to (+) ChEBI:49713; K+; Ca2+; Na+
K+ activates or gives rise to (+) Ca2+; Na+
Na+ activates or gives rise to (+) K+; Ca2+; Na+

Genes (1): SLC8B1

Pathway: Sodium/Calcium exchangers